A compound

## Properties
- Formula: C21H22O6
- Exact mass: 370.1416
- Mol weight: 370.3958

## Classification
- Phytochemical compounds > Phenylpropanoids > Lignans > Lignans

This compound is Fargesin.
KEGG compound C16957

## Cross-references
- PubChem: 96023444
- ChEBI: 80822
- KNApSAcK: C00030244
- NIKKAJI: J238.039K
